Curated chemical-gene interactions, Comparative Toxicogenomics Database
Organism: Salmo salar

Effects on cell and tissue processes:
- [Dichlorodiphenyl Dichloroethylene affects lipid metabolic process] which results in increased abundance of the compound, in Hepatocytes, Cells, Cultured (PMID 29148584)

Compound: Glycocholic Acid (MeSH D006000)
